NAD(+) biosynthesis in Campylobacter fetus subsp. fetus (strain 82-40)

Class: Cofactor biosynthesis

Sub-pathway: deamido-NAD(+) from nicotinate D-ribonucleotide
Step 1 of 1: Probable nicotinate-nucleotide adenylyltransferase, gene nadD (CFF8240_1430), UniProt A0RQT6, EC 2.7.7.18
  nicotinate beta-D-ribonucleotide + ATP + H(+) = deamido-NAD(+) + diphosphate [RHEA:22860]
  Evidence for the pathway: by sequence model
